Inflammasomes and Colorectal Cancer
Inflammasomes and Colorectal Cancer. Sanaz Keshavarz Shahbaz, et al. Cells. 2021 Sep;10(9):2172. PMC8467678, F1

Inflammation-induced intestinal carcinogenesis through the activation of the NLRP3 inflammasome. Carcinogens can disrupt the host defense through an increase in ROS/RNS production that results in the disruption of immune barriers. NLRP-3 activation is the main mechanism of inflammation-induced intestinal carcinogenesis. NLRP-3 activation is mediated through several approaches. DAMPs/PAMPs (pathogens) are recognized by TLRs that activate the NF-κB pathway to enhance the translation of proinflammatory cytokines. ATP (as another stimulus) will open the P2X7 (ATP-ion channel), which leads to K+ efflux, also activating the NLRP3 inflammasome directly. Crystals and particle substances will be transported through endosomes and, after the merge with lysosomes, will result in lysosomal rupture and directly induce a K+ efflux and NLRP3 inflammasome formation. NLRP3 inflammasomes comprised of NLRP3, ASC and caspase-1 will induce the cleavage of pro-IL-18 and pro-IL-1β into their mature active forms through activated caspase-1, which produces inflammation and pyroptosis. DAMPs, damage-associated molecular patterns; PAMPs, pathogen-associated molecular patterns; ROS, reactive oxygen species; RNS, reactive nitrogen species.

Possible Homo sapiens genes, matched automatically to the figure's text: ADM, YME1L1, IL18, TLR1, TLR2, TLR3, TLR4, TLR5, TLR6, TLR7, TLR8, TLR9, TLR10, NFKB1, ATP8A2, IL1B, P2RX7, PARTICL, CTSA, CTSB, CTSC, CTSD, CTSE, CTSF, CTSG, CTSH, CTSK, CTSL, CTSO, CTSS, CTSV, CTSW, CTSZ, STS, PYCARD, CASP1, CASP2, CASP4, CASP5, CASP6, CASP8, CASP9, CASP10, CASP12, CASP14, CASP3, CASP7
